Relations of Homo sapiens DUSP16 in Comparative Toxicogenomics Database, through Pathway Commons

DUSP16 is affected by 2-palmitoylglycerol [PMID 37199045]; 8-Br-cAMP [PMID 22079614]; Arsenic [PMID 24525453]; Arsenic Trioxide [PMID 20458559]; Copper [PMID 30911355]; FR900359 [PMID 37730182]; Glyphosate [PMID 31295307]; MeIQx [PMID 20816883]; S-(1,2-dichlorovinyl)-L-cysteine [PMID 35811015]; Vincristine [PMID 23649840]; Zinc deficiency [PMID 18593933]; aflatoxin B1 [PMID 27153756]; all-trans-retinoic acid [PMID 23724009, 33167477]; arsenite(3-) [PMID 23974009]; benzo[a]pyrene [PMID 27901495]; bisphenol A [PMID 22576693, 32145629, 33670352, 34947998]; bisphenol F [PMID 31601247]; caffeine [PMID 35688186]; chelator [PMID 30911355]; cisplatin [PMID 27594783]; clothianidin [PMID 31626844]; cyclosporin A [PMID 20106945, 25562108]; cylindrospermopsin [PMID 24921660]; entinostat [PMID 27188386]; fulvestrant [PMID 31601247].
DUSP16 is affected by leflunomide [PMID 28988120]; lipopolysaccharide [PMID 35811015]; methylmercury chloride [PMID 28001369]; naphthoquinone [PMID 23811387]; paracetamol [PMID 21420995]; potassium chromate [PMID 22714537]; rotenone [PMID 29955902]; sertraline [PMID 24865413]; silicon dioxide [PMID 25895662]; sodium arsenite [PMID 34032870, 35314868]; sulforaphane [PMID 26833863, 31838189]; sunitinib [PMID 31533062]; torcetrapib [PMID 23228038]; troglitazone [PMID 19140230]; valproic acid [PMID 23179753, 25979313, 29154799]; vorinostat [PMID 27188386].